Threonine and Lysine Metabolism in Shigella flexneri 2a str. 301
Subsystem of iSF_1195, a genome-scale metabolic model of Shigella flexneri 2a str. 301. It holds 18 reactions and 18 genes.

1. Aspartate kinase (ASPK), EC 2.7.2.4
   L-Aspartate + ATP <=> 4-Phospho-L-aspartate + ADP  (cytosol)
   Genes: thrA [SF0002] or metL [SF4018] or lysC [SF4181]

2. Aspartate-semialdehyde dehydrogenase (ASAD), EC 1.2.1.11
   L-Aspartate 4-semialdehyde + Nicotinamide adenine dinucleotide phosphate + Phosphate <=> 4-Phospho-L-aspartate + H+ + Nicotinamide adenine dinucleotide phosphate - reduced  (cytosol)
   Genes: asd [SF3456]

3. L-allo-threonine dehydrogenase (ATHRDHr), EC 1.1.1.381
   L-Allo-threonine + Nicotinamide adenine dinucleotide phosphate <=> L-2-Amino-3-oxobutanoate + H+ + Nicotinamide adenine dinucleotide phosphate - reduced  (cytosol)
   Genes: ydfG [SF1556]

4. L-2-amino-3-oxobutanoate decarboxylation (spontaneous) (AOBUTDs), EC 1.1.1.381
   L-2-Amino-3-oxobutanoate + H+ => Aminoacetone + CO2  (cytosol)
   Genes: none (spontaneous)

5. Homoserine dehydrogenase (NADPH) (HSDy), EC 1.1.1.3
   L-Homoserine + Nicotinamide adenine dinucleotide phosphate <=> L-Aspartate 4-semialdehyde + H+ + Nicotinamide adenine dinucleotide phosphate - reduced  (cytosol)
   Genes: metL [SF4018] or thrA [SF0002]

6. Dihydrodipicolinate synthase (DHDPS)
   L-Aspartate 4-semialdehyde + Pyruvate => 2,3-Dihydrodipicolinate + 2 H2O + H+  (cytosol)
   Genes: dapA [SF2521]

7. Dihydrodipicolinate reductase (NADPH) (DHDPRy), EC 1.3.1.26
   2,3-Dihydrodipicolinate + H+ + Nicotinamide adenine dinucleotide phosphate - reduced => Nicotinamide adenine dinucleotide phosphate + 2,3,4,5-Tetrahydrodipicolinate  (cytosol)
   Genes: dapB [SF0028]

8. Tetrahydrodipicolinate succinylase (THDPS), EC 2.3.1.117
   H2O + Succinyl-CoA + 2,3,4,5-Tetrahydrodipicolinate => Coenzyme A + N-Succinyl-2-L-amino-6-oxoheptanedioate  (cytosol)
   Genes: dapD [SF0156]

9. Succinyldiaminopimelate transaminase (SDPTA), EC 2.6.1.17
   2-Oxoglutarate + N-Succinyl-LL-2,6-diaminoheptanedioate <=> L-Glutamate + N-Succinyl-2-L-amino-6-oxoheptanedioate  (cytosol)
   Genes: argD [SF3378]

10. Homoserine kinase (HSK), EC 2.7.1.39
   ATP + L-Homoserine => ADP + H+ + O-Phospho-L-homoserine  (cytosol)
   Genes: thrB [SF0003]

11. Threonine synthase (THRS), EC 4.2.3.1
   H2O + O-Phospho-L-homoserine => Phosphate + L-Threonine  (cytosol)
   Genes: thrC [SF0004]

12. Threonine aldolase (THRA), EC 4.1.2.5, 4.1.2.48
   L-Threonine => Acetaldehyde + Glycine  (cytosol)
   Genes: glyA [SF2598] or ybjU [SF0825]

13. Phospho-L-threonine phosphatase (periplasmic) (PTHRpp), EC 3.1.3
   H2O + L-Threonine O-3-phosphate => Phosphate + L-Threonine  (periplasm)
   Genes: aphA [SF4149]

14. Succinyl-diaminopimelate desuccinylase (SDPDS), EC 3.5.1.18
   H2O + N-Succinyl-LL-2,6-diaminoheptanedioate => LL-2,6-Diaminoheptanedioate + Succinate  (cytosol)
   Genes: dapE [SF2514]

15. Diaminopimelate epimerase (DAPE), EC 5.1.1.7
   LL-2,6-Diaminoheptanedioate <=> Meso-2,6-Diaminoheptanedioate  (cytosol)
   Genes: dapF [SF3887]

16. Diaminopimelate decarboxylase (DAPDC), EC 4.1.1.20
   Meso-2,6-Diaminoheptanedioate + H+ => CO2 + L-Lysine  (cytosol)
   Genes: lysA [SF2848]

17. Lysine decarboxylase (LYSDC), EC 4.1.1.18
   H+ + L-Lysine => 1,5-Diaminopentane + CO2  (cytosol)
   Genes: ldcC [SF0176]

18. L-allo-Threonine Aldolase (THRA2)
   L-Allo-threonine => Acetaldehyde + Glycine  (cytosol)
   Genes: glyA [SF2598] or ybjU [SF0825]